Glycan: (Gal)1 (GlcNAc)6 (Man)3
KEGG glycan G04857

Properties:
  Mass: 1885.8
  Composition: (Gal)1 (GlcNAc)6 (Man)3

Cross-references:
  CCSD
  GlyTouCan: G09130LO
  JCGGDB: JCGG-STR011257
